RHEA:11456: alpha-1,3-mannosyl-glycoprotein 2-beta-N-acetylglucosaminyltransferase

Enzyme classification: EC 2.4.1.101, alpha-1,3-mannosyl-glycoprotein 2-beta-N-acetylglucosaminyltransferase
Equation: N(4)-(alpha-D-Man-(1->3)-[alpha-D-Man-(1->3)-[alpha-D-Man-(1->6)]-alpha-D-Man-(1->6)]-beta-D-Man-(1->4)-beta-D-GlcNAc-(1->4)-beta-D-GlcNAc)-L-asparaginyl-[protein] (N-glucan mannose isomer 5A1,2) + UDP-N-acetyl-alpha-D-glucosamine = N(4)-{beta-D-GlcNAc-(1->2)-alpha-D-Man-(1->3)-[alpha-D-Man-(1->3)-[alpha-D-Man-(1->6)]-alpha-D-Man-(1->6)]-beta-D-Man-(1->4)-beta-D-GlcNAc-(1->4)-beta-D-GlcNAc}-L-asparaginyl-[protein] + UDP + H(+)
Left side:
- N(4)-(alpha-D-Man-(1->3)-[alpha-D-Man-(1->3)-[alpha-D-Man-(1->6)]-alpha-D-Man-(1->6)]-beta-D-Man-(1->4)-beta-D-GlcNAc-(1->4)-beta-D-GlcNAc)-L-asparaginyl-[protein] (N-glucan mannose isomer 5A1,2): GENERIC:14367; reactive part N(4)-(alpha-D-Man-(1->3)-[alpha-D-Man-(1->3)-[alpha-D-Man-(1->6)]-alpha-D-Man-(1->6)]-beta-D-Man-(1->4)-beta-D-GlcNAc-(1->4)-beta-D-GlcNAc)-L-Asn residue (CHEBI:59087)
- UDP-N-acetyl-alpha-D-glucosamine [UDP-N-acetyl-α-D-glucosamine(2−)]: CHEBI:57705; formula C17H25N3O17P2, charge -2; SMILES CC(=O)N[C@H]1[C@@H](OP(=O)([O-])OP(=O)([O-])OC[C@H]2O[C@@H](n3ccc(=O)[nH]c3=O)[C@H](O)[C@@H]2O)O[C@H](CO)[C@@H](O)[C@@H]1O
Right side:
- N(4)-{beta-D-GlcNAc-(1->2)-alpha-D-Man-(1->3)-[alpha-D-Man-(1->3)-[alpha-D-Man-(1->6)]-alpha-D-Man-(1->6)]-beta-D-Man-(1->4)-beta-D-GlcNAc-(1->4)-beta-D-GlcNAc}-L-asparaginyl-[protein]: GENERIC:14368; reactive part N(4)-{beta-D-GlcNAc-(1->2)-alpha-D-Man-(1->3)-[alpha-D-Man-(1->3)-[alpha-D-Man-(1->6)]-alpha-D-Man-(1->6)]-beta-D-Man-(1->4)-beta-D-GlcNAc-(1->4)-beta-D-GlcNAc}-L-Asn residue (CHEBI:60625)
- UDP [UDP(3−)]: CHEBI:58223; formula C9H11N2O12P2, charge -3; SMILES O=c1ccn([C@@H]2O[C@H](COP(=O)([O-])OP(=O)([O-])[O-])[C@@H](O)[C@H]2O)c(=O)[nH]1
- H(+) [hydron]: CHEBI:15378; formula H, charge 1; SMILES [H+]
Reaction SMILES (left to right): *N[C@@H](CC(=O)N[C@@H]1O[C@H](CO)[C@@H](O[C@@H]2O[C@H](CO)[C@@H](O[C@@H]3O[C@H](CO[C@H]4O[C@H](CO[C@H]5O[C@H](CO)[C@@H](O)[C@H](O)[C@@H]5O)[C@@H](O)[C@H](O[C@H]5O[C@H](CO)[C@@H](O)[C@H](O)[C@@H]5O)[C@@H]4O)[C@@H](O)[C@H](O[C@H]4O[C@H](CO)[C@@H](O)[C@H](O)[C@@H]4O)[C@@H]3O)[C@H](O)[C@H]2NC(C)=O)[C@H](O)[C@H]1NC(C)=O)C(*)=O.CC(=O)N[C@H]1[C@@H](OP(=O)([O-])OP(=O)([O-])OC[C@H]2O[C@@H](N3C=CC(=O)NC3=O)[C@H](O)[C@@H]2O)O[C@H](CO)[C@@H](O)[C@@H]1O>>*N[C@@H](CC(=O)N[C@@H]1O[C@H](CO)[C@@H](O[C@@H]2O[C@H](CO)[C@@H](O[C@@H]3O[C@H](CO[C@H]4O[C@H](CO[C@H]5O[C@H](CO)[C@@H](O)[C@H](O)[C@@H]5O)[C@@H](O)[C@H](O[C@H]5O[C@H](CO)[C@@H](O)[C@H](O)[C@@H]5O)[C@@H]4O)[C@@H](O)[C@H](O[C@H]4O[C@H](CO)[C@@H](O)[C@H](O)[C@@H]4O[C@@H]4O[C@H](CO)[C@@H](O)[C@H](O)[C@H]4NC(C)=O)[C@@H]3O)[C@H](O)[C@H]2NC(C)=O)[C@H](O)[C@H]1NC(C)=O)C(*)=O.O=C1C=CN([C@@H]2O[C@H](COP(=O)([O-])OP(=O)([O-])[O-])[C@@H](O)[C@H]2O)C(=O)N1.[H+]
Status: approved, chemically balanced.
Gene Ontology function: GO:0003827 alpha-1,3-mannosylglycoprotein 2-beta-N-acetylglucosaminyltransferase activity
Cross-references: MetaCyc 2.4.1.101-RXN; KEGG R05983

Enzymes curated in Swiss-Prot (6 proteins, 6 organisms):
- Arabidopsis thaliana (Mouse-ear cress): GNTI, Alpha-1,3-mannosyl-glycoprotein 2-beta-N-acetylglucosaminyltransferase (Q9XGM8; experimental; PMID:15537386)
- Homo sapiens (Human): MGAT1, Alpha-1,3-mannosyl-glycoprotein 2-beta-N-acetylglucosaminyltransferase (P26572; physiological direction left-to-right; experimental; PMID:1702225, PMID:36280670)
- Mus musculus (Mouse): Mgat1, Alpha-1,3-mannosyl-glycoprotein 2-beta-N-acetylglucosaminyltransferase (P27808; physiological direction left-to-right; experimental; PMID:1421759)
- Oryctolagus cuniculus (Rabbit): MGAT1, Alpha-1,3-mannosyl-glycoprotein 2-beta-N-acetylglucosaminyltransferase (P27115; physiological direction left-to-right; experimental; PMID:1824724)
- Caenorhabditis elegans: gly-13, Putative alpha-1,3-mannosyl-glycoprotein 2-beta-N-acetylglucosaminyltransferase (Q11068)
- Rattus norvegicus (Rat): Mgat1, Alpha-1,3-mannosyl-glycoprotein 2-beta-N-acetylglucosaminyltransferase (Q09325; physiological direction left-to-right; by similarity)

Literature: PMID:15537386, PMID:36280670, PMID:6170335, PMID:2967294, PMID:6235906, PMID:6450208, PMID:6457827, PMID:6445358, PMID:25551295, PMID:11032794, PMID:6452163, PMID:11467936, PMID:6366476
